Histone chaperoning pathway: from ribosome to nucleosome
The histone chaperoning pathway: from ribosome to nucleosome. Alonso J. Pardal, et al. Essays Biochem. 2019 Apr 23;63(1):29-43. PMC6484783, F2

After synthesis histones H3 and H4 interact in the cytosol with common folding chaperones HSC70 and HSP90, with H3 being mono-methylated on K9 co-translationally by SetDB1. Two pathways have been proposed for the import of H3 and H4: folding of an H3–H4 dimer in the cytosol and subsequent binding to ASF1 before import by IPO4, or import of monomeric histones bound directly to importins, with H3–H4 dimerisation occurring in the nucleus. ASF1’s interaction with H3–H4 in the cytosol can be regulated by the protein CDAN1, which competes with histone for ASF1 binding. H2A and H2B are imported as dimers bound to NAP1 and IPO9. In the nucleus, NASP interacts with H3 downstream of ASF1 through a high affinity interaction with the H3 α3 helix, and may thereby function as a receptor of H3 from the import machinery. Whether a monomeric H4 chaperone exists is not known. RbAp46 and HAT1 associate with H4, acetylating K5 and K12, and together with NASP and ASF1 form the major soluble H3–H4 complex. The S-phase-specific TLK1 and TLK2 can increase the affinity between histones and ASF1 through ASF1-specific phosphorylation marks.

Automatic matches of the figure's words to Homo sapiens gene names (unchecked): CDAN1, IPO4, HAT1, KPNB1, NASP, TLK2, TLK1, SETDB1, IPO9
Automatic matches of the figure's words to Mus musculus gene names (unchecked): Cdan1, Ipo4, Hat1, ac, H3, Kpnb1, Nasp, Tlk2, Tlk1, Setdb1, Ipo9
